MNXR131073: trans-1,2-dihydrobenzene-1,2-diol dehydrogenase

Reaction: 2-hydroxycyclohexan-1-one (MNXM1523) + NADPH (MNXM738702) = (1R,2R)-trans-Cyclohexane-1,2-diol (MNXM165262) + NADP(+) (MNXM5)
Not balanced or not checked.
Compounds:
- 2-hydroxycyclohexan-1-one (MNXM1523; chebi:17878), C6H10O2, charge 0, SMILES O=C1CCCCC1O
- NADPH (MNXM738702; chebi:57783), C21H26N7O17P3, charge -4, SMILES NC(=O)C1=CN([C@@H]2O[C@H](COP(=O)([O-])OP(=O)([O-])OC[C@H]3O[C@@H](N4C=NC5=C4N=CN=C5N)[C@H](OP(=O)([O-])[O-])[C@@H]3O)[C@@H](O)[C@H]2O)C=CC1
- (1R,2R)-trans-Cyclohexane-1,2-diol (MNXM165262; sabiorkM:27363)
- NADP(+) (MNXM5; chebi:58349), C21H25N7O17P3, charge -3, SMILES NC(=O)C1=CC=C[N+]([C@@H]2O[C@H](COP(=O)([O-])OP(=O)([O-])OC[C@H]3O[C@@H](N4C=NC5=C4N=CN=C5N)[C@H](OP(=O)([O-])[O-])[C@@H]3O)[C@@H](O)[C@H]2O)=C1
EC numbers: 1.3.1.20 (trans-1,2-dihydrobenzene-1,2-diol dehydrogenase)

The same reaction in each source database:
- SABIO-RK 12094: NADP+ + (1R,2R)-trans-Cyclohexane-1,2-diol = H+ + NADPH + 2-Hydroxycyclohexan-1-one
